Regulon: NagC regulon
Species: Erwinia carotovora subsp. atroseptica SCRI1043
Database: RegPrecise 3
Biological process: N-acetylglucosamine utilization
Effector: N-acetylglucosamine-6-phosphate
Regulator family: ROK
Regulator locus tag: ECA1324
Regulog: NagC - Enterobacteriales
Regulator type: Transcription factor
Regulation mode: repressor (activator)
Size: 7 genes in 3 operons
Method: comparative genomics reconstruction; positions are relative to the first gene's start codon

Regulated operons:
- nagE. Site: TTTAATTTGTGTAGCGAATTATT at -172 (score 5.7). Genes: nagE (ECA1327): PTS system, N-acetylglucosamine-specific IIABC component.
- nagB-nagA-nagC. Sites: AATAATTCGCTACACAAATTAAA at -211 (score 5.7); CTTATTTCAAGATTAAAAAAAAC at -118 (score 4.6). Genes: nagB (ECA1326): Glucosamine-6-phosphate deaminase (EC 3.5.99.6); nagA (ECA1325): N-acetylglucosamine-6-phosphate deacetylase (EC 3.5.1.25); nagC (ECA1324): N-acetylglucosamine-6P-responsive transcriptional repressor NagC, ROK family.
- manX-manY-manZ. Site: ATTTTTTCGATAAGTAAAATAAA at -203 (score 5.4). Genes: manX (ECA2385): PTS system, mannose-specific IIAB component; manY (ECA2386): PTS system, mannose-specific IIc component; manZ (ECA2387): PTS system, mannose-specific IID component.
